L-citrulline biosynthesis

Organism: Arabidopsis thaliana
Source: AraCyc PMN 17

Identifier: CITRULBIO-PWY
Pathway class: L-citrulline Biosynthesis
Part of: superpathway of L-citrulline metabolism
References: PMID 16082501, 7325229, 10329997, 4083357

Summary:
Supporting evidence for this pathway in Arabidopsis thaliana col: This pathway is on the list of Accept-If-Predicted Pathways (AIPP) generated for the COMET project, which includes pathways that are present widely throughout the plant kingdom. The AIPP list contains pathways that are automatically accepted if they are predicted for any plant species database. However, AIPP pathways are not automatically imported into databases if they are not predicted by the Pathologic program. Summary from MetaCyc: General Background L-citrulline is a non-standard amino acid that is not normally incorporated into proteins during protein synthesis. Citrulline was first isolated from Citrullus (watermelon) in 1914. It was re-isolated in 1930, at which time its chemical formula was determined and it was named (after the Latin name of the watermelon). Free citrulline is formed mainly by catabolism of amino acids in the small intestine, as an intermediate in the conversion of ammonia to urea in the urea cycle, and as a by-product during the production of nitric oxide (see nitric oxide biosynthesis II (mammals)). In addition, citrulline is also formed by modification of arginine residues in proteins (see protein citrullination). About This Pathway Most of the L-citrulline circulating in the blood of mammals comes from L-glutamine conversion in enterocytes, the intetsinal absorptive cells found in the mucosa of the small intestine. Several other amino acids can also act as citrulline precursors, including L-glutamate, L-proline, and L-arginine. In rats, 28% of these metabolized amino acids are converted into L-citrulline. Two L-glutamate molecules are required for the synthesis of each L-citrulline molecule, only one of which can be substituted by another amino acid. The L-citrulline that is formed in the intestinal mucosa enters the blood stream, and reaches the kidneys, where it is converted into L-arginine (see superpathway of L-citrulline metabolism). In adults, this citrulline to arginine conversion provides the body's full arginine requirements [PMID 16082501]. About 83% of the citrulline released from the intestine is metabolized by the kidneys [PMID 7325229], and the rest is converted to L-arginine that is used for nitric oxide production within other tissues (in a reaction catalyzed by EC 1.14.13.39, which regenerates L-citrulline). In newborn mammals, which have a much larger need for L-arginine, L-proline is the main source of L-citrulline synthesis in the gut [PMID 10329997]. In addition, in new borns conversion of citrulline to arginine is not limited to the kidneys, and occurs in the intestinal mucosa as well. Inhibition of intestinal citrulline synthesis causes severe growth retardation [PMID 4083357].

Steps:
1. L-glutamine + H2O => L-glutamate + ammonia + H+ (EC 3.5.1.38, 3.5.1.2; GLUTAMIN-RXN)
   enzyme: Probable isoaspartyl peptidase/L-asparaginase 2, encoded by AT3G16150
   enzyme: glutaminase, encoded by PDX2 (AT5G60540); evidence: PMID 17468224. Note: The protein encoded by the Arabidopsis thaliana gene PDX2 was shown to have glutaminase activity [PMID 17468224]. Mutants defective in this gene are arrested at the globular stage of embryo development.
2. L-glutamate + ATP => γ-L-glutamyl 5-phosphate + ADP (EC 2.7.2.11; GLUTKIN-RXN)
   enzyme: d1-pyrroline-5-carboxylate synthase B, encoded by AT3G55610; evidence: PMID 9351242
3. γ-L-glutamyl 5-phosphate + NADPH + H+ => L-glutamate 5-semialdehyde + phosphate + NADP+ (EC 1.2.1.41; GLUTSEMIALDEHYDROG-RXN)
   enzyme: glutamate-5-semialdehyde dehydrogenase, encoded by P5CS1 (AT2G39800); evidence: PMID 1384052, 7657626, 9351242, 15032841. Note: The mothbean delta1-pyrroline-5-carboxylate synthetase (P5CS) has both gamma-glutamyl kinase and glutamic-gamma-semialdehyde dehydrogenase activities. The two enzymatic domains correspond to the ProB and ProA proteins of Escherichia coli. The gamma-glutamyl kinase activity of the mothbean P5CS is 50% inhibited by 6 mM proline. The E.coli gamma-glutamyl kinase (ProB) is 30 times more sensitive to proline feedback regulation, which showed a 50% inhibition at 0.2 mM proline [PMID 1384052]. A point mutation that changed the residue 129 of the mothbean P5CS from alanine to phenylalanine significantly reduced the proline feedback inhibition [PMID 7657626]. There are two P5CS genes in the Arabidopsis genome. Both genes are induced by drought, salt and ABA. The two genes are however differentially regulated at tissue level. The AtP5CS1 gene is expressed in non-dividing mature tissues, whereas, the AtP5CS2 gene is mainly expressed in dividing tissues [PMID 9351242]. There are two P5CS genes in Medicago. Measurement of transcripts level of the two genes under normal and salt-stressed conditions indicated that P5CS1 is the housekeeping isoform and that P5CS2 is a stress-specific isoform [PMID 15032841].
   enzyme: d1-pyrroline-5-carboxylate synthase B, encoded by AT3G55610; evidence: PMID 9351242
4. an electron-transfer quinone + L-proline [in] => an electron-transfer quinol + H+ [in] + (S)-1-pyrroline-5-carboxylate [in] (EC 1.5.5.2; RXN-14903)
   enzyme: proline dehydrogenase, encoded by AT5G38710; evidence: PMID 20403182. Note: Arabidopsis has two functional genes encoding proline dehydrogenase - POX1 and POX2 [PMID 20403182]. The two proteins have non-redundant, although partially overlapping physiological functions. Proline dehydrogenase 1 appears to be the dominant isoform under most conditions and in most tissues, while proline dehydrogenase 2 is specifically upregulated during salt stress (when POX1 is repressed) [PMID 20403182]. proline dehydrogenase 2 is expressed in the vascular tissue and in the abscission zone of petals, sepals, stamina, pistils and siliques. It is Down-regulated by high succrose and up-regulated by L-proline and drought. When expressed in yeast the protein rescued the Pro metabolism defect of a Δput1 mutant strain [PMID 20403182].
   enzyme: proline dehydrogenase, encoded by AT3G30775; evidence: PMID 8776899. Note: The gene expression was repressed under dehydrated conditions, whereas induced after the plant was rehydrated.
5. H+ + H2O + (S)-1-pyrroline-5-carboxylate <=> L-glutamate 5-semialdehyde (SPONTPRO-RXN; spontaneous)
6. L-glutamate + L-glutamate 5-semialdehyde <=> L-ornithine + 2-oxoglutarate (EC 2.6.1.13; ORNITHINE-GLU-AMINOTRANSFERASE-RXN)
   no enzyme is linked to this step in the database
   follows step 3
7. H2O + L-arginine <=> urea + L-ornithine (EC 3.5.3.1; ARGINASE-RXN)
   enzyme: arginase, encoded by ARGAH2 (AT4G08870); located in chloroplast; evidence: PMID 28716421. Note: Arabidopsis genome has two copies of arginase, ARGAH1 and ARGAH2. Co-transformation of ARGAH1 or ARGAH2 with the Arabidopsis arginine decarboxylase ACD2 was able to complement a yeast putrescine mutant. Further more, agmatinase activity at low substrate concentration was detected in ARGAH2 in an in vitro enzyme assay. Both ARGAH2 and ACD2 were shown to locate in the chloroplast. The two genes were co-expressed under stress conditions such as drought, oxidative stress, wounding, and methyl jasmonate treatments.
   enzyme: arginase, encoded by ARGAH1 (AT4G08900); evidence: PMID 7770544. Note: A Arabidopsis thaliana cDNA clone was recovered by complementation of an arginase deficient yeast mutant. The isolates of the complemented mutant produced urea in the presence of L-arginine, indicating that the ariginase was present. This enzyme catalyzes the conversion of arginine to ornithine and it occurs as a single copy in the Arabidopsis thaliana genome [PMID 7770544].
8. L-ornithine + carbamoyl phosphate <=> H+ + L-citrulline + phosphate (EC 2.1.3.3; ORNCARBAMTRANSFER-RXN)
   enzyme: ornithine carbamoyltransferase, gene not recorded; located in mitochondrion
   enzyme: ornithine carbamoyltransferase, encoded by OTC (AT1G75330); evidence: PMID 10561504. Note: The cDNA encoding for ornithine carbamoyltransferase (OTC) has been identified from a T-DNA-tagged mutant. This mutant is sensitive to ornithine which accumulates due to a partial loss of function of the mutant allele of the OTC gene. The OTC gene overlaps with another, unrelated gene (AUL1), one of the rare cases of gene convergence observed in Arabidopsis thaliana [PMID 10561504].
   follows step 6

Genes (29): ASPGB1, PDX2, P5CS2, P5CS1, AT5G38710, ERD5, ARGAH2, ARGAH1, OTC, GLU1, GLU2, PDX1.2, RSR4, PDX1L4, PDX1.1, CARB, CARA, ASN1, ASN2, ASN3, AT2G03667, emb2742, AT1G30820, AT2G34890, AT4G20320, AT4G02120, AT1G63660, AT-HF, DELTA-OAT
